Pathway figure: Natural products for the treatment of ulcerative colitis: focus on the JAK/STAT pathway
Paper: Natural products for the treatment of ulcerative colitis: focus on the JAK/STAT pathway. Dan Long, et al. Front Immunol. 2025;16(NA). PMC11897526, F2
Automatic matches of the figure's words to Homo sapiens gene names (unchecked): JAK2, TYK2, STAT3, STAT4

Caption: Potential role of JAK/STAT signaling pathway in the pathogenesis of UC
